Equation: alpha-L-Rha-(1->2)-alpha-D-Man-(1->2)-alpha-D-Man-(1->3)-alpha-D-Gal-di-trans,octa-cis-undecaprenyl diphosphate + acetyl-CoA = alpha-L-2OAcRha-(1->2)-alpha-D-Man-(1->2)-alpha-D-Man-(1->3)-alpha-D-Gal-di-trans,octa-cis-undecaprenyl diphosphate + CoA
Left side:
- alpha-L-Rha-(1->2)-alpha-D-Man-(1->2)-alpha-D-Man-(1->3)-alpha-D-Gal-di-trans,octa-cis-undecaprenyl diphosphate [α-L-Rha-(1→2)-α-D-Man-(1→2)-α-D-Man-(1→3)-α-D-Gal-ditrans,octacis-undecaprenyl diphosphate(2−)]: CHEBI:167472; formula C79H130O26P2, charge -2; SMILES CC(C)=CCC/C(C)=C/CC/C(C)=C/CC/C(C)=C\CC/C(C)=C\CC/C(C)=C\CC/C(C)=C\CC/C(C)=C\CC/C(C)=C\CC/C(C)=C\CC/C(C)=C\COP(=O)([O-])OP(=O)([O-])O[C@H]1O[C@H](CO)[C@H](O)[C@H](O[C@H]2O[C@H](CO)[C@@H](O)[C@H](O)[C@@H]2O[C@H]2O[C@H](CO)[C@@H](O)[C@H](O)[C@@H]2O[C@@H]2O[C@@H](C)[C@H](O)[C@@H](O)[C@H]2O)[C@H]1O
- acetyl-CoA [acetyl-CoA(4−)]: CHEBI:57288; formula C23H34N7O17P3S, charge -4; SMILES CC(=O)SCCNC(=O)CCNC(=O)[C@H](O)C(C)(C)COP(=O)([O-])OP(=O)([O-])OC[C@H]1O[C@@H](n2cnc3c(N)ncnc32)[C@H](O)[C@@H]1OP(=O)([O-])[O-]
Right side:
- alpha-L-2OAcRha-(1->2)-alpha-D-Man-(1->2)-alpha-D-Man-(1->3)-alpha-D-Gal-di-trans,octa-cis-undecaprenyl diphosphate [α-L-Rha2OAc-(1→2)-α-D-Man-(1→2)-α-D-Man-(1→3)-α-D-Gal-ditrans,octacis-undecaprenyl diphosphate(2−)]: CHEBI:167582; formula C81H132O27P2, charge -2; SMILES CC(=O)O[C@H]1[C@H](O[C@@H]2[C@@H](O[C@@H]3[C@@H](O[C@H]4[C@@H](O)[C@@H](CO)O[C@H](OP(=O)([O-])OP(=O)([O-])OC/C=C(/C)CC/C=C(/C)CC/C=C(/C)CC/C=C(/C)CC/C=C(/C)CC/C=C(/C)CC/C=C(/C)CC/C=C(/C)CC/C=C(\C)CC/C=C(\C)CCC=C(C)C)[C@@H]4O)O[C@H](CO)[C@@H](O)[C@@H]3O)O[C@H](CO)[C@@H](O)[C@@H]2O)O[C@@H](C)[C@H](O)[C@H]1O
- CoA [coenzyme A(4−)]: CHEBI:57287; formula C21H32N7O16P3S, charge -4; SMILES CC(C)(COP(=O)([O-])OP(=O)([O-])OC[C@H]1O[C@@H](n2cnc3c(N)ncnc32)[C@H](O)[C@@H]1OP(=O)([O-])[O-])[C@@H](O)C(=O)NCCC(=O)NCCS
Reaction SMILES (left to right): CC(C)=CCC/C(C)=C/CC/C(C)=C/CC/C(C)=C\CC/C(C)=C\CC/C(C)=C\CC/C(C)=C\CC/C(C)=C\CC/C(C)=C\CC/C(C)=C\CC/C(C)=C\COP(=O)([O-])OP(=O)([O-])O[C@H]1O[C@H](CO)[C@H](O)[C@H](O[C@H]2O[C@H](CO)[C@@H](O)[C@H](O)[C@@H]2O[C@H]2O[C@H](CO)[C@@H](O)[C@H](O)[C@@H]2O[C@@H]2O[C@@H](C)[C@H](O)[C@@H](O)[C@H]2O)[C@H]1O.CC(=O)SCCNC(=O)CCNC(=O)[C@H](O)C(C)(C)COP(=O)([O-])OP(=O)([O-])OC[C@H]1O[C@@H](N2C=NC3=C2N=CN=C3N)[C@H](O)[C@@H]1OP(=O)([O-])[O-]>>CC(=O)O[C@H]1[C@H](O[C@@H]2[C@@H](O[C@@H]3[C@@H](O[C@H]4[C@@H](O)[C@@H](CO)O[C@H](OP(=O)([O-])OP(=O)([O-])OC/C=C(/C)CC/C=C(/C)CC/C=C(/C)CC/C=C(/C)CC/C=C(/C)CC/C=C(/C)CC/C=C(/C)CC/C=C(/C)CC/C=C(\C)CC/C=C(\C)CCC=C(C)C)[C@@H]4O)O[C@H](CO)[C@@H](O)[C@@H]3O)O[C@H](CO)[C@@H](O)[C@@H]2O)O[C@@H](C)[C@H](O)[C@H]1O.CC(C)(COP(=O)([O-])OP(=O)([O-])OC[C@H]1O[C@@H](N2C=NC3=C2N=CN=C3N)[C@H](O)[C@@H]1OP(=O)([O-])[O-])[C@@H](O)C(=O)NCCC(=O)NCCS
Status: approved, chemically balanced.

Literature: PMID:28929089, PMID:7541787, PMID:1379320

Enzyme classification: EC 2.3.1.303, alpha-L-Rha-(1->2)-alpha-D-Man-(1->2)-alpha-D-Man-(1->3)-alpha-D-Gal-PP-Und 2(IV)-O-acetyltransferase
Cross-references: MetaCyc RXN-21864; KEGG R12738
Rhea entry RHEA:66948.
